Glycolysis and gluconeogenesis
Organism: Danio rerio. WikiPathways WP1356.
Classified as: glycolysis pathway; classic metabolic pathway

Glycolysis and gluconeogenesis pathways convert metabolites in the opposite direction.

How the pathway is wired:
- Glycogen is converted to Glucose-1-phosphate (catalysed by phkg1a)
- Glucose-1-phosphate is converted to Glucose-6-phosphate
- Glucose-6-phosphate leads to Glucose (catalysed by g6pca.1 (g6pc1a.1))
- Glucose leads to Glucose-6-phosphate (catalysed by (hk2, hk1, gck))
- L-Aspartic acid -- L-Aspartic acid
- L-Aspartic acid <=> Oxalacetic acid (catalysed by got1)
- L-Aspartic acid <=> Oxalacetic acid (catalysed by (GOT2a, GOT2b))
- Oxalacetic acid is converted to Phosphoenolpyruvate (catalysed by pck1)
- Phosphoenolpyruvate is converted to 2-Phosphoglyceric acid (catalysed by (ENO1B, eno3, eno2, eno1 (eno1a)))
- Phosphoenolpyruvate is converted to Pyruvic acid (catalysed by (pkm2a (pkma), pkm2b (pkmb), pklr))
- 2-Phosphoglyceric acid is converted to 3-Phosphoglyceric acid (catalysed by (PGAM1a, pgam2, PGAM1b))
- 2-Phosphoglyceric acid is converted to Phosphoenolpyruvate (catalysed by (ENO1B, eno3, eno2, eno1 (eno1a)))
- 3-Phosphoglyceric acid is converted to Glyceric acid 1,3-biphosphate (catalysed by (pgk1, PGK2))
- 3-Phosphoglyceric acid is converted to 2-Phosphoglyceric acid (catalysed by (PGAM1a, pgam2, PGAM1b))
- Glyceric acid 1,3-biphosphate is converted to 3-Phosphoglyceric acid (catalysed by (pgk1, PGK2))
- Pyruvic acid -- Pyruvic acid
- Pyruvic acid leads to Oxalacetic acid (catalysed by pc (pcxb))
- Pyruvic acid <=> Acetyl-CoA (catalysed by (dldh, PDHA2, dlat, pdhb, zgc:66110 (pdhx), PDHA1a, PDHA1b) (itself inhibited by pdk1))
- Acetyl-CoA leads to [TCA Cycle]
- [TCA Cycle] leads to Malate (dashed line)
- Malate <=> Oxalacetic acid (catalysed by zgc:64133 (mdh2))
- Malate <=> Oxalacetic acid (catalysed by mdh1b (mdh1ab))
- Malate <-> Malate
- Lactate <=> Pyruvic acid (catalysed by (ldha, LDHB (ldhba), LDHC, LDHAL6B))
- Fructose-6-phosphate <=> Glucose-6-phosphate (catalysed by (GPIa, GPIb))
- Fructose-6-phosphate leads to Fructose-1,6-biphosphate (catalysed by (PFKMa, LOC570106 (pfkla), PFKPa, PFKMb, PFKPb))
- Fructose-1,6-biphosphate leads to Fructose-6-phosphate (catalysed by (FBP1a, fbp2, FBP1b))
- Fructose-1,6-biphosphate <=> Glyceraldehyde-3-phosphate (catalysed by (aldob, aldoc (aldocb), aldocl (aldoca)))
- Glyceraldehyde-3-phosphate <=> Dihydroxyacetone Phosphate (catalysed by tpi1b)
- Glyceraldehyde-3-phosphate <=> Glyceric acid 1,3-biphosphate (catalysed by (gapdh, GAPD, gapdhs))

Members (48): ldha, dld, aldob, got1, mdh2, eno1b, gapdh, pgk1, aldocb, got2a, pfkma, pkma, pkmb, pdk1, dlat, pcxb, aldoca, pfkla, pck1, pdhb, pdhx, fbp1a, eno3, gpia, tpi1b, pklr, pfkpa, pgam1a, gapdhs, hk2, g6pc1a.1, hk1, mdh1ab, ldhba, pgam2, pdha1a, phkg1a, eno2, fbp2, gck, eno1a, gpib, pfkmb, pfkpb, fbp1b, pgam1b, got2b, pdha1b

Compounds: Pyruvic acid (HMDB0000243), 3-Phosphoglyceric acid (HMDB0000807), Glucose-6-phosphate, Malate, Glucose, Fructose-6-phosphate, Phosphoenolpyruvate, Oxalacetic acid (HMDB0000223), Fructose-1,6-biphosphate (HMDB0001058), Glyceric acid 1,3-biphosphate (HMDB0001270), 2-Phosphoglyceric acid (HMDB0000362), Dihydroxyacetone Phosphate, Lactate, L-Aspartic acid (HMDB0000191), Acetyl-CoA, Glyceraldehyde-3-phosphate, Glucose-1-phosphate (CHEBI:16077), Glycogen (CHEBI:28087)

Linked pathways: TCA Cycle
Diagram labels: Mitochondrion
References:
- Kumar MG et al. (2016) Altered Glycolysis and Mitochondrial Respiration in a Zebrafish Model of Dravet Syndrome. eNeuro. PMID 27066534